Organism: Bos taurus
Assembly: Heterodimer

Components:
1. ITGB3 (UniProt F1MTN1), 1 copy
2. ITGAV (Integrin alpha-V, UniProt P80746), 1 copy

Evidence: biological system reconstruction evidence based on orthology evidence used in manual assertion (ECO:0005544); intact:EBI-1039821
References: PMID 19693543, PMID 12297042

Complex: Integrin alphav-beta3 complex
Complex Portal accession: CPX-4126
Also called: alphav-beta3 integrin complex; alpha-v/beta-3 integrin complex

Cell adhesion, bi-directional signaling receptor which functions as a link between the extra-cellular matrix and the cytoskeleton. Receptor for vitronectin, cytotactin, fibronectin, fibrinogen, laminin, matrix metalloproteinase-2, osteopontin, osteomodulin, prothrombin, thrombospondin and von Willebrand factor which its binds via the sequence R-G-D in the ligand.

Properties: Heterodimer of an alpha and a beta subunit. The alpha subunit is composed of an heavy and a light chain linked by a disulfide bond. The ligand-binding site forms in a region at the intersection of the integrin alpha-chain beta-propeller and the betaI domain, with the alpha chain being central in determining ligand specificity.

Gene Ontology: alphav-beta3 integrin complex (GO:0034683); transmembrane signaling receptor activity (GO:0004888); integrin-mediated signaling pathway (GO:0007229); cell-matrix adhesion (GO:0007160); wound healing, spreading of epidermal cells (GO:0035313)